cyclopropanated keto-meroacid ACP (1 cyclopropane ring) (cpd15965) in ModelSEED biochemistry

formula C70H133N2O8PRS, charge -1, mass 1193.0

BiGG kmeroacidcyc1ACP

Formed in:
- S-Adenosyl-L-methionine + keto meroacid ACP <=> S-Adenosyl-homocysteine + H+ + cyclopropanated keto-meroacid ACP (1 cyclopropane ring) (rxn10640)
Consumed in:
- S-Adenosyl-L-methionine + cyclopropanated keto-meroacid ACP (1 cyclopropane ring) <=> S-Adenosyl-homocysteine + H+ + cyclopropanated keto-meroacid ACP (2 cyclopropane rings) (rxn10668)